Pathway: siroheme biosynthesis
Organism: Ruminiclostridium josui (Clostridium josui)

Class: Porphyrin-containing compound metabolism

Sub-pathway: precorrin-2 from uroporphyrinogen III
Step 1 of 1: Porphyrin biosynthesis protein HemD, gene hemD, UniProt Q59294, EC 2.1.1.107, 4.2.1.75
  uroporphyrinogen III + 2 S-adenosyl-L-methionine = precorrin-2 + 2 S-adenosyl-L-homocysteine + H(+) [RHEA:32459]
  hydroxymethylbilane = uroporphyrinogen III + H2O [RHEA:18965]

Sub-pathway: sirohydrochlorin from precorrin-2
Step 1 of 1: Probable multifunctional siroheme biosynthesis protein HemA, gene hemA, UniProt Q59292, EC 1.2.1.70, 1.3.1.76, 4.99.1.4
  (S)-4-amino-5-oxopentanoate + tRNA(Glu) + NADP(+) = L-glutamyl-tRNA(Glu) + NADPH + H(+) [RHEA:12344]
  precorrin-2 + NAD(+) = sirohydrochlorin + NADH + 2 H(+) [RHEA:15613]
  siroheme + 2 H(+) = sirohydrochlorin + Fe(2+) [RHEA:24360]
  Function: Multifunctional enzyme that catalyzes the NADPH-dependent reduction of glutamyl-tRNA(Glu) to glutamate 1-semialdehyde (GSA), the NAD-dependent ring dehydrogenation of precorrin-2 to sirohydrochlorin and finally, the ferrochelation of sirohydrochlorin to yield siroheme.

Sub-pathway: siroheme from sirohydrochlorin
Step 1 of 1: Probable multifunctional siroheme biosynthesis protein HemA, gene hemA, UniProt Q59292, EC 1.2.1.70, 1.3.1.76, 4.99.1.4
  (S)-4-amino-5-oxopentanoate + tRNA(Glu) + NADP(+) = L-glutamyl-tRNA(Glu) + NADPH + H(+) [RHEA:12344]
  precorrin-2 + NAD(+) = sirohydrochlorin + NADH + 2 H(+) [RHEA:15613]
  siroheme + 2 H(+) = sirohydrochlorin + Fe(2+) [RHEA:24360]
  Function: Multifunctional enzyme that catalyzes the NADPH-dependent reduction of glutamyl-tRNA(Glu) to glutamate 1-semialdehyde (GSA), the NAD-dependent ring dehydrogenation of precorrin-2 to sirohydrochlorin and finally, the ferrochelation of sirohydrochlorin to yield siroheme.
